MNXR203079: reaction in the MetaNetX namespace

Reaction: adenosine 3',5'-bisphosphate (MNXM1103458) + sulfosungeidine E (MNXM1411121) + H(+) (MNXM1) = 3'-phosphoadenylyl sulfate (MNXM1104555) + sungeidine E (MNXM1402422)
Mass and charge balanced.

The same reaction in each source database:
- Rhea 79735: sungeidine E + 3'-phosphoadenylyl sulfate = sulfosungeidine E + adenosine 3',5'-bisphosphate + H(+)
